One subsystem of Kim2021 - Development of a Genome-Scale Metabolic Model and Phenome Analysis of the Probiotic Escherichia coli Strain Nissle 1917 (BioModels BIOMD0000001062), a genome-scale metabolic model of Escherichia coli: 5 reactions and 5 genes.
The model assigns no subsystems; reactions are grouped by the KEGG pathway of their KEGG reaction, so a group may be only a fragment of its pathway.

1. Isochorismate synthase, EC 5.4.4.2
   Chorismate <-> Isochorismate  (cytosol)
   Genes: menF [ECOLIN_RS13190]

2. Isochorismatase, EC 3.3.2.1
   H2O + Isochorismate -> 2,3-Dihydro-2,3-dihydroxybenzoate + Pyruvate  (cytosol)
   Genes: entB [ECOLIN_RS03265]

3. 2,3-dihydro-2,3-dihydroxybenzoate dehydrogenase, EC 1.3.1.28
   2,3-Dihydro-2,3-dihydroxybenzoate + Nicotinamide adenine dinucleotide <-> 2,3-Dihydroxybenzoate + H+ + Nicotinamide adenine dinucleotide - reduced  (cytosol)
   Genes: entA [ECOLIN_RS03270]

4. Salicylate synthase, EC 4.2.99.21
   Isochorismate -> Salicylate + Pyruvate  (cytosol)
   Genes: C_RS11480 [ECOLIN_RS26785]

5. Isochorismate synthase, EC 5.4.4.2
   Chorismate -> Isochorismate  (cytosol)
   Genes: entC [ECOLIN_RS03255]

Subsystem: Biosynthesis of siderophore group nonribosomal peptides